Prion disease pathway
Homo sapiens pathway, WikiPathways WP3995
Classified as: disease pathway; prion disease; prion disease pathway

Prion diseases are rare, genetic, transmissible and sporadic diseases, which are caused by mutations in the PRNP gene. This gene is located on chromosome 20p13 and is composed of two exons. Mutations in the PRNP gene cause conformational changes in the prion protein (PRNP). The normal PRNP (protein) changes into the pathologic PRNP. A molecular pathway can give a better understanding in prion diseases.


This pathway is a prion disease pathway, that describes what happens when there is a mutation in the PRNP gene. The left part of the pathway represents the pathway retrieved from literature and the right part of the pathway represents data found using databases. The left part shos the interaction of pathological prion protein with an unknown receptor protein, this interaction activates a signalling pathway. The endoplasmic reticulum releases calcium and ER stress is induced. Activation of Caspase 12 by ER-stress is followed by cleavage and activation of the executioner Caspase-3, causing neuronal apoptosis. According to the databases, NCAM-1 can initiate two mechanisms: the activation of FGFR and formation of intracellular signalling complexes. NCAM-1 interacts with Fyn and FAK, resulting in phosphorylation of these two tyrosine kinases. Phosphorylation of Fyn and FAK results in activation of MAPK, ERK1 and 2, cAMP response element binding protein (CREB) and transcription factors ELK and NFkB. CREB activates transcription of genes which are important for axonal growth, survival, and synaptic plasticity in neurons.

Proteins on this pathway have targeted assays available via the CPTAC Assay Portal.

Interactions:
- Regulators of PRNP (RFX5, TBP, BCL11A, STAT3, RAD21, CTCF, PAX5, POU2F2, MEF2C, NFKB1, BATF, SPI1, EP300, EBF1, IRF4, SMC3, RXRA, CHD2) leads to PRNP
- PRNP binds NCAM1 (inhibited by PRNP (+ mutations))
- NCAM1 is converted to FYN
- NCAM1 stimulates FGFR1
- PRNP is converted to PRNP (catalysed by PRNP (+ mutations))
- PRNP binds PrP receptor ?
- PrP receptor ? leads to Ca²⁺ [endoplasmic reticulum]
- Ca²⁺ [endoplasmic reticulum] leads to PRO CASP12 [endoplasmic reticulum]
- PRO CASP12 [endoplasmic reticulum] is converted to CASP12
- CASP12 stimulates CASP3
- CASP3 stimulates [Apoptosis]
- (FYN, PTK2) stimulates (ELK1, MAPK3, MAPK1, NFKB1)
- (FYN, PTK2) binds NCAM1
- PTK2 stimulates CREB1
- CREB1 inhibits [Apoptosis]
- BCL2 Anti-apoptotic inhibits PRO CASP12 [endoplasmic reticulum]
- Z-DEVD-FMK inhibits CASP3

Also drawn, without a connecting line: PDIA3; HSPA5; HSP90B1

Genes and proteins (33): RFX5, ELK1, CREB1, FGFR1, TBP, BCL11A, STAT3, CASP12, MAPK3, HSP90B1, RAD21, NCAM1, PDIA3, CTCF, PAX5, FYN, PRNP, POU2F2, MEF2C, NFKB1, CASP3, BATF, SPI1, EP300, EBF1, BCL2, IRF4, SMC3, RXRA, MAPK1, PTK2, CHD2, HSPA5

Metabolites: Z-DEVD-FMK (CHEBI:138013), Ca²⁺ (CHEBI:29108)

Linked pathways: Apoptosis
Diagram labels: Neuron
Literature for components:
- CASP12: PMID 14532116
- PrP receptor ?: PMID 14532116
- PRNP: PMID 14532116
- CASP3: PMID 14532116
- BCL2 Anti-apoptotic: PMID 14532116
- Ca²⁺: PMID 14532116
- PRO CASP12: PMID 14532116
References:
- Hetz C et al. (2003) Caspase-12 and endoplasmic reticulum stress mediate neurotoxicity of pathological prion protein. EMBO J. PMID 14532116